Data on one enzyme class from the literature (BRENDA) (part 2 of 3)
Variants in Escherichia coli: K86A (mutant has a lower plumbagin:nitrate oxidoreductase activity than the wild-type enzyme, 10/s compared with 68/s, respectively) [Bertero 2005]; C196A (mutation results in the full loss of the four Fe-S clusters and of the Mo-cofactor, leading to inactive enzyme) [Guigliarelli 1996]; C227A (mutation results in the full loss of the four Fe-S clusters and of the Mo-cofactor, leading to inactive enzyme) [Guigliarelli 1996]; C263A (mutant retains significant nitrate reductase activity. EPR analysis shows that the highest redox potential [4Fe-4S] cluster (center 1) is selectively removed by the C263A mutation) [Guigliarelli 1996]; C26A (mutant retains significant nitrate reductase activity. Mutation likely eliminates the lowest potential [4Fe-4S] cluster (center 4)) [Guigliarelli 1996]; H187Y (mutant lacking heme bL but having heme bH, the heme reduction by menadiol is abolished) [Zhao 2003a]; H205Y (mutant without heme bH but with heme bL, a smaller and slower heme reduction compared to that of the wild-type enzyme is observed. A transient species, likely to be associated with a semiquinone radical anion, is generated not only on reduction of the wild-type enzyme but also on reduction of NarGHIH56R and NarGHIH205Y. Compared to the wild type, no significant heme reoxidation is observed for NarGHIH56R and NarGHIH205Y. This result indicates that a single mutation removing heme bH blocks the electron-transfer pathway from the subunit NarI to the catalytic dimer NarGH) [Zhao 2003a]; H56R (mutant without heme bH but with heme bL, a smaller and slower heme reduction compared to that of the wild-type enzyme is observed. A transient species, likely to be associated with a semiquinone radical anion, is generated not only on reduction of the wild-type enzyme but also on reduction of NarGHIH56R and NarGHIH205Y. Compared to the wild type, no significant heme reoxidation is observed for NarGHIH56R and NarGHIH205Y. This result indicates that a single mutation removing heme bH blocks the electron-transfer pathway from the subunit NarI to the catalytic dimer NarGH) [Zhao 2003a]; H66Y (mutant lacking heme bL but having heme bH, the heme reduction by menadiol is abolished) [Zhao 2003a]; H187Y (mutant lacking the distal heme bD, no EPR signal of the semiquinone is observed) [Lanciano 2007]; H187Y (mutant lacks the distal heme bD, no EPR signal of the semiquinone is observed) [Lanciano 2007]; H56Y (a semiquinone is detected in the mutant lacking the proximal heme bP. Its thermodynamic properties and spectroscopic characteristics, as revealed by Q-band EPR and ENDOR spectroscopies, are identical to those observed in the native enzyme) [Lanciano 2007]
Variants in Escherichia coli: H56Y (mutant lacks the distal heme bD, a EPR signal of the semiquinone is observed) [Lanciano 2007]; H66Y (mutant lacking the distal heme bD, no EPR signal of the semiquinone is observed) [Lanciano 2007]; H66Y (mutant lacks the distal heme bD, no EPR signal of the semiquinone is observed) [Lanciano 2007]; K86A (mutation dramatically reduces the rate of oxidation of both menaquinol and ubiquinol analogues) [Lanciano 2007]; K86A (the mutation close to heme bD leads to the loss of the EPR signal of the semiquinone, although both hemes are present, the substitution dramatically reduces the rate of oxidation of both mena and ubiquinol analogues) [Lanciano 2007]; mutant enzyme lacking the highest-potential [4Fe-4S] cluster is devoid of menadione activity, but still retains duroquinone activity [Giordani 2004]; H49C (the mutant lacks catalytic activity) [Rothery 2010]; H49S (the mutant lacks catalytic activity and the FS0 [4Fe-4S] cluster and molybdo-bis(pyranopterin guanine dinucleotide) cofactor but retains the GDP moieties) [Rothery 2010]; R94S (the mutant shows a concomitant decrease in enzyme turnover to about 30% of the wild type) [Rothery 2010]; G65A (site-directed mutageness of subunit NarI, mutant G65A is able to support growth and retains significant quinol:nitrate oxidoreductase activity) [Fedor 2014]
Subunits in Escherichia coli: 1 * 150000 (alphaz) + 1 * 60000 (betaz) + a b-type cytochrome subunit, SDS-PAGE [Iobbi-Nivol 1990]; x * 138700 + x * 57700, x * 26500, x * 25500, the narGHJI operon that encodes the nitrate reductase encodes four polypeptides NarG (138700 Da), NarH (57700 Da), NarJ (26500 Da) and NarI (25500 Da), calculated from sequence [Blasco 1989]; heterotrimer (electron transfer can occur from the menaquinol binding site in NarI to the molybdo-bis(molybdopterin guanine dinucleotide) active site in NarG, where nitrate is reduced to nitrite) [Bertero 2003]; x * 140000, NarG subunit, SDS-PAGE [Fedor 2014]; x * 26000, NarI subunit, SDS-PAGE [Fedor 2014]; x * 58000, NarH subunit, SDS-PAGE [Fedor 2014]
Molecular weight in Escherichia coli: 60000 Da (1 * 150000 (alphaz) + 1 * 60000 (betaz) + a b-type cytochrome subunit, SDS-PAGE) [Iobbi-Nivol 1990]; 150000 Da (1 * 150000 (alphaz) + 1 * 60000 (betaz) + a b-type cytochrome subunit, SDS-PAGE) [Iobbi-Nivol 1990]; 230000 Da (alpha(Z)beta(Z) complex, gel filtration) [Iobbi-Nivol 1990]; 25500 Da (x * 138700 + x * 57700, x * 26500, x * 25500, the narGHJI operon that encodes the nitrate reductase encodes four polypeptides NarG (138700 Da), NarH (57700 Da), NarJ (26500 Da) and NarI (25500 Da), calculated from sequence) [Blasco 1989]; 26500 Da (x * 138700 + x * 57700, x * 26500, x * 25500, the narGHJI operon that encodes the nitrate reductase encodes four polypeptides NarG (138700 Da), NarH (57700 Da), NarJ (26500 Da) and NarI (25500 Da), calculated from sequence) [Blasco 1989]; 57700 Da (x * 138700 + x * 57700, x * 26500, x * 25500, the narGHJI operon that encodes the nitrate reductase encodes four polypeptides NarG (138700 Da), NarH (57700 Da), NarJ (26500 Da) and NarI (25500 Da), calculated from sequence) [Blasco 1989]; 138700 Da (x * 138700 + x * 57700, x * 26500, x * 25500, the narGHJI operon that encodes the nitrate reductase encodes four polypeptides NarG (138700 Da), NarH (57700 Da), NarJ (26500 Da) and NarI (25500 Da), calculated from sequence) [Blasco 1989]; 223900 Da (multiple isomorphous replacement and anaomalous scattering (MIRAS), crystallographic data) [Bertero 2003]
pH optimum in Escherichia coli: 7 (assay at) [Fedor 2014]; 7.5 (assay at) [Rendon 2015]
Temperature optimum in Escherichia coli: 25 °C (assay at) [Fedor 2014, Rendon 2015]
Stability in Escherichia coli: freezing in liquid nitrogen may be repeated up to six times, with a reduction of 20% of the activity [Iobbi-Nivol 1990]
Storage in Escherichia coli: -20°C, slow freezing leads to a 30% loss of activity [Iobbi-Nivol 1990]; 4°C, the purified preparation can be stored up to three days without inactivation [Iobbi-Nivol 1990]
Oxidation stability in Escherichia coli: the enzyme is remarkably resistant to air inactivation since only 2-5% of the activity is lost after a 1 h treatment [Iobbi-Nivol 1990]
Crystal structure in Escherichia coli: highly ordered crystals of apomolybdo-NarGHI are obtained [Rothery 2004]; the crystal structure of Escherichia coli nitrate reductase A in complex with pentachlorophenol is determined to 2.0 A of resolution [Bertero 2005]; crystal structure of NarGHI at 1.9 A resolution, crystals of native and selenomethionine-substituted NarGHI are obtained by vapor diffusion with sitting drops [Bertero 2003]; sitting-drop vapor diffusion method, crystals of native and selenomethionine-substituted NarGHI, crystal structure at 1.9 A resolution [Bertero 2003]
Cloning in Escherichia coli: gene cluster NarGHI, overexpression in Escherichia coli strain LCB79 [Fedor 2014]; gene narG in the narGHI gene cluster [Vazquez-Torres 2016]
Natural substrates and products in Salmonella enterica subsp. enterica serovar Typhimurium: nitrite + ubiquinone + H2O -> nitrate + ubiquinol [Vazquez-Torres 2016]
Cofactors in Salmonella enterica subsp. enterica serovar Typhimurium: flavin (a flavoprotein) [Vazquez-Torres 2016]; molybdenum bis-molybdopterin guanine dinucleotide (the enzyme binds one molybdenum-bis(molybdopterin guanine dinucleotide), i.e. Mo-bis-MGD, cofactor per subunit) [Vazquez-Torres 2016]; NAD+ [Vazquez-Torres 2016]; NADH [Vazquez-Torres 2016]; ubiquinone [Vazquez-Torres 2016]; [4Fe-4S] cluster (the enzyme binds one [4Fe-4S] cluster per subunit) [Vazquez-Torres 2016]
Metals and ions in Salmonella enterica subsp. enterica serovar Typhimurium: Fe2+ (the enzyme binds one [4Fe-4S] cluster per subunit) [Vazquez-Torres 2016]; Molybdenum (the enzyme contains one molybdenum-bis(molybdopterin guanine dinucleotide) cofactor per subunit) [Vazquez-Torres 2016]
Function in Salmonella enterica subsp. enterica serovar Typhimurium: physiological function (under nitrate-rich conditions, the nar and nap genes encoding a membrane-bound form and a periplasmic form of nitrate reductase, as well as NO-regulated genes encoding flavohaemoglobin, flavorubredoxin and hybrid cluster protein are induced following transition from the oxic to anoxic state, and 20% of nitrate consumed in steady-state is released as N2O when nitrite has accumulated to millimolar levels. In a narG mutant lacking membrane-bound nitrate reductase, the steady-state rate of N2O production was about 30-fold lower than that of the wild-type. A combination of nitrate-sufficiency, nitrite accumulation and an active Nar-type nitrate reductase leads to NO and thence N2O production, and this can account for up to 20% of the nitrate catabolized) [Rowley 2012]; metabolism (nitrate enters the periplasm through porins where it is reduced to nitrite by the periplasmic nitrate reductase (Nap) or it is further transported into the bacterial cytosol by NarK and serves as an electron acceptor for nitrate reductase A (NarG). Periplasmic nitrite is further converted to NH3 by the periplasmic nitrite reductase (Nrf). Electrons required for these reactions can be transferred to the quinone (Q) pool by NADH:ubiquinone oxidoreductase (Nuo) in a reaction coupled to energy-conserving proton translocation) [Vazquez-Torres 2016]
Expression in Salmonella enterica subsp. enterica serovar Typhimurium: up-regulated (nitrate reductase A is synthesized optimally at NO3- concentrations of 10 mM or above) [Vazquez-Torres 2016]
Localisation in Salmonella enterica subsp. enterica serovar Typhimurium: cytosol [Vazquez-Torres 2016]
Cloning in Salmonella enterica subsp. enterica serovar Typhimurium: gene narG in the narGHI gene cluster [Vazquez-Torres 2016]
Natural substrates and products in Mycobacterium tuberculosis: nitrite + ubiquinone + H2O -> nitrate + ubiquinol [Vazquez-Torres 2016]
Cofactors in Mycobacterium tuberculosis: flavin (a flavoprotein) [Vazquez-Torres 2016]; molybdenum bis-molybdopterin guanine dinucleotide (the enzyme binds one molybdenum-bis(molybdopterin guanine dinucleotide), i.e. Mo-bis-MGD, cofactor per subunit) [Vazquez-Torres 2016]; NAD+ [Vazquez-Torres 2016]; NADH [Vazquez-Torres 2016]; ubiquinone [Vazquez-Torres 2016]; [4Fe-4S] cluster (the enzyme binds one [4Fe-4S] cluster per subunit) [Vazquez-Torres 2016]
Metals and ions in Mycobacterium tuberculosis: Fe2+ (the enzyme binds one [4Fe-4S] cluster per subunit) [Vazquez-Torres 2016]; Molybdenum (the enzyme contains one molybdenum-bis(molybdopterin guanine dinucleotide) cofactor per subunit) [Vazquez-Torres 2016]
Function in Mycobacterium tuberculosis: metabolism (nitrate enters the periplasm through porins where it is reduced to nitrite by the periplasmic nitrate reductase (Nap) or it is further transported into the bacterial cytosol by NarK and serves as an electron acceptor for nitrate reductase A (NarG). Periplasmic nitrite is further converted to NH3 by the periplasmic nitrite reductase (Nrf). Electrons required for these reactions can be transferred to the quinone (Q) pool by NADH:ubiquinone oxidoreductase (Nuo) in a reaction coupled to energy-conserving proton translocation) [Vazquez-Torres 2016]; physiological function (the NO2- that arises from human host-derived NO3- through the enzymatic activity of Mycobacterium tuberculosis enzyme NarG inhibits bacterial growth, enhances ATP synthesis, and regulates the expression of 120 genes associated with adaptation to acid, hypoxia, oxidative and nitrosative stress, and iron deprivation. Enzyme NarG can promote growth of this intracellular pathogen in NO-producing human macrophages. Importance of NO3-/NO2- reduction in the pathogenesis. Bis-molybdopterin guanine dinucleotide, the cofactor of nitrate reductase, is required for the persistence of intracellular pathogen Mycobacterium tuberculosis in guinea pigs. The enzymatic activity of Mycobacterium tuberculosis NarG inhibits bacterial growth) [Vazquez-Torres 2016]
Localisation in Mycobacterium tuberculosis: cytosol [Vazquez-Torres 2016]
Cloning in Mycobacterium tuberculosis: gene narG [Vazquez-Torres 2016]
Natural substrates and products in Escherichia coli K-12: nitrate reductase Z is synthesized in small amounts, the expression of its structural genes does not seem to be induced by nitrate, repressed by oxygen or activated by the product of the fnr gene. The nitrate reductase Z in mutant LCB79/pLCB14 couples formate oxidation with nitrate reduction probably via quinones and type-b cytochromes [Iobbi 1987]
Substrates and products in Escherichia coli K-12: nitrate reductase Z is able to use both nitrate and chlorate as substrate [Iobbi 1987]; nitrate + reduced benzyl viologen -> nitrite + benzyl viologen [Iobbi 1987]
Metals and ions in Escherichia coli K-12: Mo (molybdoenzyme) [Iobbi 1987]
Inhibitors (-) in Escherichia coli K-12: KCN (1 mM, complete inhibition) [Iobbi 1987]; NaN3 (10 mM, complete inhibition) [Iobbi 1987]
KM in Escherichia coli K-12: 3.9 mM for nitrate (cosubstrate: benzyl viologen) [Iobbi 1987]
Localisation in Escherichia coli K-12: membrane [Iobbi 1987]
pH optimum in Escherichia coli K-12: 6.5 [Iobbi 1987]
Thermal stability in Escherichia coli K-12: 60 °C (20 min, stable) [Iobbi 1987]; 65 °C (4 min, 50% loss of activity) [Iobbi 1987]
Function in Streptomyces coelicolor: physiological function (Streptomyces coelicolor has a high capacity for nitrate reduction both during aerobic growth and when the bacterium is incubated anaerobically. During aerobic growth in liquid medium the bacterium is able to reduce 50 mM nitrate stoichiometrically to nitrite. A mutant lacking all three NarGHJI operons fails to reduce nitrate) [Fischer 2010]; metabolism (in resting spores the Nar1 nitrate reductase requires a functional cytochrome bcc-aa3 supercomplex to reduce nitrate. Mutants lacking the complete qcr-cta genetic locus show no Nar1-dependent nitrate reduction) [Falke 2019]
Source tissue in Streptomyces coelicolor: mycelium (isoforms Nar2 and Nar3) [Fischer 2010]; spore (isoforms Nar1 and Nar2) [Fischer 2010]; aerial mycelium (about 12% of the activity in spores. The bcc-aa3 supercomplex is not essential for isoform Nar2 activity or Nar3 synthesis in mycelium) [Falke 2019]; endospore [Falke 2019]
Substrates and products in Pseudomonas chlororaphis: nitrate + menaquinol -> nitrite + menaquinone + H2O (only the membrane-bound, not the solubilized form of the enzyme, can accept electrons from a menaquinone analog, menadione, whereas both forms can accept electrons from methylviologen. In vivo quinol interacts directly with the gamma subunit that is lost during solubilization) [Pinho 2005]; nitrate + reduced methyl viologen -> nitrite + oxidized methyl viologen + H2O [Pinho 2005]
Cofactors in Pseudomonas chlororaphis: bis(molybdopterin guanine dinucleotide)molybdenum cofactor (the enzyme possesses a molybdopterin guanine dinucleotide active center. Two forms of the molybdenum center, high- and low-pH, are detectable by electron paramagnetic resonance spectroscopy) [Pinho 2005]; cytochrome c (the isolated preparation contains heme c in a sub-stoichiometric amount with the ability to relay electrons to the molybdenum center, suggesting that this nitrate reductase may contain heme c instead of the heme b usually found in this class of enzymes) [Pinho 2005]
Metals and ions in Pseudomonas chlororaphis: Fe (several ironsulfur clusters) [Pinho 2005]; Mo (the enzyme possesses a molybdopterin guanine dinucleotide active center. Two forms of the molybdenum center, high- and low-pH, are detectable by electron paramagnetic resonance spectroscopy) [Pinho 2005]
Specific activity in Pseudomonas chlororaphis: 2.6 µmol/min/mg [Pinho 2005]
Subunits in Pseudomonas chlororaphis: x * 129000 (alpha) + x * 66000 (beta) + x * 24000 (gamma), SDS-PAGE [Pinho 2005]
Molecular weight in Pseudomonas chlororaphis: 24000 Da (x * 129000 (alpha) + x * 66000 (beta) + x * 24000 (gamma), SDS-PAGE) [Pinho 2005]; 66000 Da (x * 129000 (alpha) + x * 66000 (beta) + x * 24000 (gamma), SDS-PAGE) [Pinho 2005]; 129000 Da (x * 129000 (alpha) + x * 66000 (beta) + x * 24000 (gamma), SDS-PAGE) [Pinho 2005]
Substrates and products in Paracoccus denitrificans: nitrate + duroquinol -> nitrite + duroquinone + H2O [Ballard 1988]
Cofactors in Paracoccus denitrificans: cytochrome b (the enzyme contains two b-type hemes in the gamma subunit. The two b-type centres are functional parts of the enzyme) [Ballard 1988]
Function in Paracoccus denitrificans: metabolism (NarJ serves as a chaperone for both the anaerobic respiratory nitrate reductase (NarG) and the assimilatory nitrate reductase NasC (cf. EC 1.7.1.1), the latter of which is active during both aerobic and anaerobic nitrate assimilation. Both NasC and NarG are inactive in the absence of NarJ. 50% of NarJ binds in a 1:1 complex with NasC and the remaining 50% binds in a 1:1 complex with NarG) [Pinchbeck 2019]
Localisation in Paracoccus denitrificans: membrane (alpha and beta polypeptides, and therefore the active site for nitrate reduction, are located on the cytoplasmic side of the membrane. The gamma polypeptide is the only subunit which is embedded in the membrane) [Ballard 1988]
Subunits in Paracoccus denitrificans: alpha and beta polypeptides are essentially peripheral polypeptides that are attached to the membrane by protein-protein interactions, presumably via the gamma polypeptide [Ballard 1988]
Molecular weight in Paracoccus denitrificans: 200000 Da (soluble alpha/beta enzyme, gel filtration) [Ballard 1988]
Natural substrates and products in Paracoccus pantotrophus: nitrate + quinol -> nitrite + quinone + H2O (the membrane-anchored protein directs electrons from quinol oxidation at the membrane anchor, NarI, to the site of nitrate reduction in the membrane extrinsic [Fe-S] cluster and Mo-bis-MGD containing dimer, NarGH) [Anderson 2001]
Substrates and products in Paracoccus pantotrophus: nitrate + reduced methyl viologen -> nitrite + oxidized methyl viologen + H2O (catalysis under substrate-limiting conditions clearly occurs via two pathways with distinct kinetic properties reversibly linked by a redox event. This redox event may be integral to the catalytic cycle of the active site or occur at a center, remote from the description of active-site chemistry, which serves to switch NarGH between two catalytically competent forms) [Anderson 2001]
Localisation in Paracoccus pantotrophus: membrane (the membrane-anchored protein directs electrons from quinol oxidation at the membrane anchor, NarI, to the site of nitrate reduction in the membrane extrinsic [Fe-S] cluster and Mo-bis-MGD containing dimer, NarGH) [Anderson 2001]
Purification in Paracoccus pantotrophus: of NarGH [Anderson 2001]
Natural substrates and products in Fusarium oxysporum: nitrate + quinol -> nitrite + quinone + H2O (the enzyme is essential for the fungal denitrification. The fungal formate dehydrogenase can supply electrons via quinol/quinone pool to nitrate reductase A) [Uchimura 2002]
Localisation in Fusarium oxysporum: membrane (bound to) [Uchimura 2002]
Cofactors in Thermus thermophilus: cytochrome c (NarC contains a periplasmic cytochrome c, which is required for membrane attachment and maturation of the NarG catalytic subunit of the enzyme) [Cava 2008]
Function in Thermus thermophilus: physiological function (the cytochrome c containing nitrate reductase plays a role in electron transport for denitrification in Thermus thermophilus, narC mutants are defective in anaerobic growth with nitrite, NO and N2O and present decreased NADH oxidation coupled to these electron acceptors) [Cava 2008]
Localisation in Thermus thermophilus: periplasm [Cava 2008]

Enzyme: EC 1.7.5.1: nitrate reductase (quinone).
Names used in Escherichia coli: nitrate reductase A [Rothery 2004, Vergnes 2006, Zhao 2003a, Zhao 2003b, Lanciano 2007, Vergnes 2004, Blasco 2001, Guigliarelli 1992, Giordani 2004, Bertero 2003, Rothery 2010, Fedor 2014, Rendon 2015]; NarGHI [Bertero 2005, Vergnes 2006, Rothery 1998, Zhao 2003a, Zhao 2003b, Lanciano 2007, Berks 1995, Blasco 2001, Blasco 1989, Bertero 2003, Rothery 2010, Fedor 2014, Rendon 2015, Seif Eddine 2020]; quinol:nitrate oxidoreductase [Bertero 2005, Rothery 2010, Fedor 2014, Rendon 2015]; nitrate reductase Z [Bonnefoy 1994, Blasco 2001, Iobbi-Nivol 1990, Guigliarelli 1992]; NRA nitrate reductase A [Bonnefoy 1994]; NRZ [Bonnefoy 1994]; quinol/nitrate oxidoreductase [Lanciano 2007]; membrane-bound nitrate reductase [Berks 1995]; NarZ [Blasco 2001]; NRZ nitrate reductase [Chang 1999]; NarG (catalytic subunit of NarGHI) [Rothery 2010]; NarG [Moebius 2010, Fedor 2014, Rendon 2015, Vazquez-Torres 2016]; gene narH [Fedor 2014]; membrane-bound quinol:nitrate oxidoreductase [Fedor 2014]; NarI [Fedor 2014, Rendon 2015]; narH [Rendon 2015]; nitrate reducatse A [Vazquez-Torres 2016]
Protein in Salmonella enterica subsp. enterica serovar Typhimurium: A0A0H3N903 (respiratory nitrate reductase 1 alpha chain) [Rowley 2012]; narG (Q8ZP37) (nitrate reductase 1 alpha subunit) [Vazquez-Torres 2016]
Names used in Salmonella enterica subsp. enterica serovar Typhimurium: NarG [Rowley 2012, Vazquez-Torres 2016]; nitrate reducatse A [Vazquez-Torres 2016]
Protein in Mycobacterium tuberculosis: narG (P9WJQ3) (nitrate reductase alpha subunit) [Vazquez-Torres 2016]
Names used in Mycobacterium tuberculosis: NarG [Vazquez-Torres 2016]; nitrate reducatse A [Vazquez-Torres 2016]
Protein in Escherichia coli K-12: studied in [Iobbi 1987]
Names used in Escherichia coli K-12: nitrate reductase Z [Iobbi 1987]
Protein in Streptomyces coelicolor: studied in [Fischer 2010]; narG (O86717), narH (O86716), narI (O86714), narJ (O86715) (O86717 i.e. catalytic subunit NarG, O86716 i.e. beta chain NarH, O86714 i.e. gamma chain NarI, O86715 i.e. delta chain NarJ) [Falke 2019]
Names used in Streptomyces coelicolor: NaR1 [Falke 2019]; SCO6532 [Falke 2019]; SCO6533 [Falke 2019]; SCO6534 [Falke 2019]; SCO6535 [Falke 2019]
Protein in Pseudomonas chlororaphis: DSM 50135 [Pinho 2005]
Protein in Paracoccus denitrificans: studied in [Ballard 1988]; Pden_4236 (A1B9V6) (i.e. respiratory nitrite reductase subunit NarG) [Pinchbeck 2019]
Names used in Paracoccus denitrificans: NarG [Pinchbeck 2019]; Pden_4236 [Pinchbeck 2019]
Protein in Paracoccus pantotrophus: studied in [Anderson 2001]
Names used in Paracoccus pantotrophus: NarGHI [Anderson 2001]; quinol-nitrate oxidoreductase [Anderson 2001]
Protein in Fusarium oxysporum: studied in [Uchimura 2002]
Names used in Fusarium oxysporum: NaR [Uchimura 2002]
Protein in Thermus thermophilus: strains HB27, PRQ16, and PRQ25 [Cava 2008]

References:
[Ballard 1988] Ballard, A.L.; Ferguson, S.J. Respiratory nitrate reductase from Paracoccus denitrificans. Evidence for two b-type haems in the gamma subunit and properties of a water-soluble active enzyme containing alpha and beta subunits (1988), Eur. J. Biochem., 174, 207-212.
[Anderson 2001] Anderson, L.J.; Richardson, D.J.; Butt, J.N. Catalytic protein film voltammetry from a respiratory nitrate reductase provides evidence for complex electrochemical modulation of enzyme activity (2001), Biochemistry, 40, 11294-11307.
[Rothery 2004] Rothery, R.A.; Bertero, M.G.; Cammack, R.; Palak, M.; Blasco, F.; Strynadka, N.C.; Weiner, J.H. The catalytic subunit of Escherichia coli nitrate reductase A contains a novel [4Fe-4S] cluster with a high-spin ground state (2004), Biochemistry, 43, 5324-5333.
[Pinho 2005] Pinho, D.; Besson, S.; Silva, P.J.; de Castro, B.; Moura, I. Isolation and spectroscopic characterization of the membrane-bound nitrate reductase from Pseudomonas chlororaphis DSM 50135 (2005), Biochim. Biophys. Acta, 1723, 151-162.
[Bertero 2005] Bertero, M.G.; Rothery, R.A.; Boroumand, N.; Palak, M.; Blasco, F.; Ginet, N.; Weiner, J.H.; Strynadka, N.C. Structural and biochemical characterization of a quinol binding site of Escherichia coli nitrate reductase A (2005), J. Biol. Chem., 280, 14836-14843.
[Vergnes 2006] Vergnes, A.; Pommier, J.; Toci, R.; Blasco, F.; Giordano, G.; Magalon, A. NarJ chaperone binds on two distinct sites of the aponitrate reductase of Escherichia coli to coordinate molybdenum cofactor insertion and assembly (2006), J. Biol. Chem., 281, 2170-2176.
[Bonnefoy 1994] Bonnefoy, V.; Demoss, J.A. Nitrate reductases in Escherichia coli (1994), Antonie van Leeuwenhoek, 66, 47-56.
[Rothery 1998] Rothery, R.A.; Chatterjee, I.; Kiema, G.; McDermott, M.T.; Weiner, J.H. Hydroxylated naphthoquinones as substrates for Escherichia coli anaerobic reductases (1998), Biochem. J., 332, 35-41.
[Guigliarelli 1996] Guigliarelli, B.; Magalon, A.; Asso, M.; Bertrand, P.; Frixon, C.; Giordano, G.; Blasco, F. Complete coordination of the four Fe-S centers of the beta subunit from Escherichia coli nitrate reductase. Physiological, biochemical, and EPR characterization of site-directed mutants lacking the highest or lowest potential [4Fe-4S] clusters (1996), Biochemistry, 35, 4828-4836.
[Zhao 2003a] Zhao, Z.; Rothery, R.A.; Weiner, J.H. Effects of site-directed mutations on heme reduction in Escherichia coli nitrate reductase A by menaquinol: a stopped-flow study (2003), Biochemistry, 42, 14225-14233.
[Zhao 2003b] Zhao, Z.; Rothery, R.A.; Weiner, J.H. Transient kinetic studies of heme reduction in Escherichia coli nitrate reductase A (NarGHI) by menaquinol (2003), Biochemistry, 42, 5403-5413.
[Lanciano 2007] Lanciano, P.; Magalon, A.; Bertrand, P.; Guigliarelli, B.; Grimaldi, S. High-stability semiquinone intermediate in nitrate reductase A (NarGHI) from Escherichia coli is located in a quinol oxidation site close to heme bD (2007), Biochemistry, 46, 5323-5329.
[Berks 1995] Berks, B.C.; Ferguson, S.J.; Moir, J.W.; Richardson, D.J. Enzymes and associated electron transport systems that catalyse the respiratory reduction of nitrogen oxides and oxyanions. (1995), Biochim. Biophys. Acta, 1232, 97-173.
[Vergnes 2004] Vergnes, A.; Gouffi-Belhabich, K.; Blasco, F.; Giordano, G.; Magalon, A.J. Involvement of the molybdenum cofactor biosynthetic machinery in the maturation of the Escherichia coli nitrate reductase A (2004), Biol. Chem., 279, 41398-41403.
[Blasco 2001] Blasco, F.; Guigliarelli, B.; Magalon, A.; Asso, M.; Giordano, G.; Rothery, RA. The coordination and function of the redox centres of the membrane-bound nitrate reductases (2001), Cell. Mol. Life Sci., 58, 179-193.
[Iobbi 1987] Iobbi, C.; Santini, C.L.; Bonnefoy, V.; Giordano, G. Biochemical and immunological evidence for a second nitrate reductase in Escherichia coli K12 (1987), Eur. J. Biochem., 168, 451-459.
[Iobbi-Nivol 1990] Iobbi-Nivol, C.; Santini, C.L.; Blasco, F.; Giordano, G. Purification and further characterization of the second nitrate reductase of Escherichia coli K12 (1990), Eur. J. Biochem., 188, 679-687.
[Guigliarelli 1992] Guigliarelli, B.; Asso, M.; More, C.; Augier, V.; Blasco, F.; Pommier, J.; Giordano, G.; Bertrand, P. EPR and redox characterization of iron-sulfur centers in nitrate reductases A and Z from Escherichia coli. Evidence for a high-potential and a low-potential class and their relevance in the electron-transfer mechanism (1992), Eur. J. Biochem., 207, 61-68.
[Giordani 2004] Giordani, R.; Buc, J. Evidence for two different electron transfer pathways in the same enzyme, nitrate reductase A from Escherichia coli (2004), Eur. J. Biochem., 271, 2400-2407.
[Uchimura 2002] Uchimura, H.; Enjoji, H.; Seki, T.; Taguchi, A.; Takaya, N.; Shoun, H. Nitrate reductase-formate dehydrogenase couple involved in the fungal denitrification by Fusarium oxysporum (2002), J. Biochem., 131, 579-586.
[Blasco 1989] Blasco, F.; Iobbi, C.; Giordano, G.; Chippaux, M.; Bonnefoy, V. Nitrate reductase of Escherichia coli: completion of the nucleotide sequence of the nar operon and reassessment of the role of the alpha and beta subunits in iron binding and electron transfer (1989), Mol. Gen. Genet., 218, 249-256.
[Chang 1999] Chang, L.; Wie, L.I.; Audia, J.P.; Morton, R.A.; Schellhorn, H.E. Expression of the Escherichia coli NRZ nitrate reductase is highly growth phase dependent and is controlled by RpoS, the alternative vegetative sigma factor (1999), Mol. Microbiol., 34, 756-766.
[Cava 2008] Cava, F.; Zafra, O.; Berenguer, J. A cytochrome c containing nitrate reductase plays a role in electron transport for denitrification in Thermus thermophilus without involvement of the bc respiratory complex (2008), Mol. Microbiol., 70, 507-518.
[Bertero 2003] Bertero, M.G.; Rothery, R.A.; Palak, M.; Hou, C.; Lim, D.; Blasco, F.; Weiner, J.H.; Strynadka, N.C. Insights into the respiratory electron transfer pathway from the structure of nitrate reductase A (2003), Nat. Struct. Biol., 10, 681-687.
[Rothery 2010] Rothery, R.A.; Bertero, M.G.; Spreter, T.; Bouromand, N.; Strynadka, N.C.; Weiner, J.H. Protein crystallography reveals a role for the FS0 cluster of Escherichia coli nitrate reductase A (NarGHI) in enzyme maturation (2010), J. Biol. Chem., 285, 8801-8807.
[Rowley 2012] Rowley, G.; Hensen, D.; Felgate, H.; Arkenberg, A.; Appia-Ayme, C.; Prior, K.; Harrington, C.; Field, S.J.; Butt, J.N.; Baggs, E.; Richardson, D.J. Resolving the contributions of the membrane-bound and periplasmic nitrate reductase systems to nitric oxide and nitrous oxide production in Salmonella enterica serovar Typhimurium (2012), Biochem. J., 441, 755-762.
[Fischer 2010] Fischer, M.; Alderson, J.; Van Keulen, G.; White, J.; Sawers, R. The obligate aerobe Streptomyces coelicolor A3(2) synthesizes three active respiratory nitrate reductases (2010), Microbiology, 156, 3166-3179.
[Moebius 2010] Moebius, K.; Arias-Cartin, R.; Breckau, D.; Haennig, A.L.; Riedmann, K.; Biedendieck, R.; Schroeder, S.; Becher, D.; Magalon, A.; Moser, J.; Jahn, M.; Jahn, D. Heme biosynthesis is coupled to electron transport chains for energy generation (2010), Proc. Natl. Acad. Sci. USA, 107, 10436-10441.
[Fedor 2014] Fedor, J.; Rothery, R.; Weiner, J. A new paradigm for electron transfer through Escherichia coli nitrate reductase A (2014), Biochemistry, 53, 4549-4556 .
[Rendon 2015] Rendon, J.; Pilet, E.; Fahs, Z.; Seduk, F.; Sylvi, L.; Hajj Chehade, M.; Pierrel, F.; Guigliarelli, B.; Magalon, A.; Grimaldi, S. Demethylmenaquinol is a substrate of Escherichia coli nitrate reductase A (NarGHI) and forms a stable semiquinone intermediate at the NarGHI quinol oxidation site (2015), Biochim. Biophys. Acta, 1847, 739-747 .
[Vazquez-Torres 2016] Vazquez-Torres, A.; Baeumler, A.J. Nitrate, nitrite and nitric oxide reductases from the last universal common ancestor to modern bacterial pathogens (2016), Curr. Opin. Microbiol., 29, 1-8 .
[Seif Eddine 2020] Seif Eddine, M.; Biaso, F.; Rendon, J.; Pilet, E.; Guigliarelli, B.; Magalon, A.; Grimaldi, S. 1,2H hyperfine spectroscopy and DFT modeling unveil the demethylmenasemiquinone binding mode to E. coli nitrate reductase A (NarGHI) (2020), Biochim. Biophys. Acta Bioenerg., 1861, 148203 .
[Falke 2019] Falke, D.; Biefel, B.; Haase, A.; Franke, S.; Fischer, M.; Gary Sawers, R. Activity of spore-specific respiratory nitrate reductase 1 of Streptomyces coelicolor A3(2) requires a functional cytochrome bcc-aa3 oxidase supercomplex (2019), J. Bacteriol., 201, e00104.
[Pinchbeck 2019] Pinchbeck, B.J.; Soriano-Laguna, M.J.; Sullivan, M.J.; Luque-Almagro, V.M.; Rowley, G.; Ferguson, S.J.; Roldan, M.D.; Richardson, D.J.; Gates, A.J. A dual functional redox enzyme maturation protein for respiratory and assimilatory nitrate reductases in bacteria (2019), Mol. Microbiol., 111, 1592-1603 .